A pathway in Bos taurus.

Steps of the pathway:
- NKX2-5 is linked to TBX1
- NKX2-5 -| SMAD1 (PMID 17350578)
- NKX2-5 -> (SRF, NKX2-5)
- TBX1 -> FGF8
- TBX1 -> FOXA2
- TBX1 -> PITX2
- TBX1 -> FGF10
- TBX1 -| SMAD1 (PMID 19557177)
- FOXA2 -> TBX1
- SMAD1 -> SMAD4 (PMID 19557177)
- (SRF, NKX2-5) -> (bta-mir-143 (MIR143), MIR145)
- SHH -> FOXC1
- SHH -> FOXC2
- FOXC1 -> TBX1
- FOXC2 -> TBX1
- Fibroblast is linked to MEF2C
- (GATA4, GATA6) is linked to TBX5
- (GATA4, GATA6) is linked to NKX2-5
- NKX2-5 is linked to TBX5
- BMP2 -> TBX2
- BMP2 -> (BMPR-IA (BMPR1A), BMPRII (BMPR2)) (PMID 17350578)
- (BMPR-IA (BMPR1A), BMPRII (BMPR2)) -> SMAD1
- BMP4 -> (BMPR-IA (BMPR1A), BMPRII (BMPR2))
- PTPN11 -| (NFATC1, NFATC2, NFATC3, NFATC4)
- (NFATC1, NFATC2, NFATC3, NFATC4) -| (VEGFA, VEGFB, VEGFC)
- NOTCH1 -| CTNNB1 (PMID 19620969)
- CTNNB1 -| ISL1 (PMID 19620969)
- CTNNB1 -> BHLHE40 (PMID 19620969)
- ISL1 -> MEF2C
- MEF2C -> SMYD1
- SMYD1 -> HAND2
- BHLHE40 -| SMYD1
- GATA4 -> ERBB3 (PMID 16914500)
- ERBB3 -> MAPK1 (PMID 16914500)
- NKX2-5 is linked to FOXH1
- FOXH1 -> MEF2C
- TBX20 -| TBX2
- TBX2 -| NKX2-5
- NKX2-5 -> BMP10
- NKX2-5 -> IRX4
- NKX2-5 -> HAND1
- TBX20 -> MEF2C
- NOTCH1 -> HEY1
- NOTCH1 -> HEY2
- HEY1 -| GATA4
- GATA4 -> MEF2C
- GATA4 -> HAND2
- HEY2 is linked to GATA4
- SRF -> bta-mir-1-1
- bta-mir-1-1 -| HAND2

Also drawn, without a connecting line: (TBX5, MEF2C)

Gene products (47): TBX20, TBX2, NKX2-5, TBX5, BMP10, HAND1, IRX4, FOXH1, MEF2C, SMYD1, HAND2, NOTCH1, HEY1, SRF, GATA4, ISL1, bta-mir-1-1, HEY2, SHH, FOXA2, FOXC2, TBX1, FOXC1, PITX2, FGF8, FGF10, BMP2, PTPN11, NFATC1, VEGFA, NFATC2, NFATC3, NFATC4, VEGFB, VEGFC, CTNNB1, BHLHE40, SMAD1, SMAD4, BMP4, BMPR1A, BMPR2, GATA6, MIR143, MIR145, ERBB3, MAPK1

This is the pathway: Heart development
Bos taurus pathway, WikiPathways WP3280
This pathway was inferred from Homo sapiens pathway WP1591 with a 93.0% conversion rate.
Classified as: smooth muscle cell neural crest derived; heart disease; vascular associated smooth muscle cell; regulatory pathway

This pathway has been largely adapted from an article by Deepak Srivastava, Cell. 2006 Sep 22;126(6):1037-48. In this pathway are known transcription factors, miRNAs and regulatory proteins that impact the regional specificity of the human heart. Activating signals are indicated by arrows while inhibitory signals are indicated by T-bars. Special thanks to Kim Cordes for her assistance in revising this pathway, based on recent heart development research.

Diagram labels: Day 28; Cardiac Reprogramming Factors; First Heart Field; Second Heart Field; Cardiac Neural Crest; Sternal Genes; Combination of First and Second; Heart Fields (Heart Valves)
Notes on components:
- BHLHE40: In other species, this is BHLHB2
References:
- Srivastava D (2006) Making or breaking the heart: from lineage determination to morphogenesis. Cell. PMID 16990131
- Danesh SM et al. (2009) BMP and BMP receptor expression during murine organogenesis. Gene Expr Patterns. PMID 19393343
- Cordes KR et al. (2009) miR-145 and miR-143 regulate smooth muscle cell fate and plasticity. Nature. PMID 19578358
- Kwon C et al. (2009) A regulatory pathway involving Notch1/beta-catenin/Isl1 determines cardiac progenitor cell fate. Nat Cell Biol. PMID 19620969
- Fulcoli FG et al. (2009) Tbx1 regulates the BMP-Smad1 pathway in a transcription independent manner. PLoS One. PMID 19557177
- Prall OW et al. (2007) An Nkx2-5/Bmp2/Smad1 negative feedback loop controls heart progenitor specification and proliferation. Cell. PMID 17350578
- Rivera-Feliciano J et al. (2006) Development of heart valves requires Gata4 expression in endothelial-derived cells. Development. PMID 16914500